Reaction class: C1d-C2c:O1a-*:C1a+C1b+C1y-C1a+C1b+C2b; C1y-C2b:C1y-*:C1d+C1x-C2c+C1b; C1y-C2b:C1y-*:C1x+C1z-C1b+C2c; C1y-C2b:C1z-*:C1x+C1z-C1b+C2c; C1y-C2b:C1z-*:C1x+C1z-C1b+C2c; C1z-C1z:C1y+*-*+O2x:C1a+C1a+C1y-C1a+C1a+C1y; C1z-C2c:C1y-*:C1a+C1x+C1y-C1a+C1b+C2b; C1z-C2c:C1z-*:C1a+C1x+C1y-C1a+C1b+C2b; C1z-C2c:C1z-*:C1a+C1x+C1y-C1a+C1b+C2b; O1a-O2x:*-C1z:C1y-C1y
KEGG reaction class RC02611 (atom-type changes at the reaction centre, the different atoms and the matched atoms)

Substrate-product pairs:
  (S)-2,3-Epoxysqualene / Dammarenediol-II

Reactions:
  Dammarenediol-II <=> (S)-2,3-Epoxysqualene + H2O (R09701)

Pathways:
  Sesquiterpenoid and triterpenoid biosynthesis (rn00909)
  Biosynthesis of various plant secondary metabolites (rn00999)
  Biosynthesis of secondary metabolites (rn01110)

Orthologs:
  dammarenediol II synthase [EC:4.2.1.125] (K15817)
